Pathway figure: Dysregulation of the HPA axis and impaired neuroplasticity as potential mechanisms linking abnormal light exposure with refractive development
Paper: The Light–Eye–Brain Axis: Neurobiological Links Between Mood Disorders and Myopia—A Narrative Review. Cong-Ying Li, et al. Ophthalmol Ther. 2026 Feb 3;15(3). PMC12976274, F2

Caption: Dysregulation of the HPA axis and impaired neuroplasticity as potential mechanisms linking abnormal light exposure with refractive development. (1) HPA axis dysfunction: abnormal light exposure induces a dysregulation of the hypothalamic–pituitary–adrenal (HPA) axis, leading to abnormal steroid hormone release and sustained HPA autonomic activation. Steroid hormones are related to the MMPs–TIMP axis, which is closely associated with choroidal blood flow, and the MMPs–TIMP axis plays a critical role in the development of myopia. (2) Impaired neuroplasticity: abnormal light exposure inhibits synaptogenesis, dendritic spine formation, and neurogenesis through the BDNF/TrkB pathway, impairing neuroplasticity, which further links emotional disorders with myopia development. ACTH adrenocorticotropic hormone, BDNF brain-derived neurotrophic factor, CRH corticotropin-releasing hormone, HPA hypothalamic–pituitary–adrenal, MMPs matrix metalloproteinases, PVN paraventricular nucleus, SCN suprachiasmatic nucleus, TIMP tissue inhibitor of metalloproteinases, TrkB tropomyosin receptor kinase B
